A logical model


Species
- HGF: levels 0-1; fixed. "Hepatocyte growth factor http://www.uniprot.org/uniprot/P14210  mitogen for mature parenchymal hepatocyte cells, acts as a growth factor for a broad spectrum of tissues and cell types.   0 = HGF Absence 1 = HGF Presence"
- EGF: levels 0-1; fixed. "epidermal growth factor http://www.uniprot.org/uniprot/P01133  EGF stimulates the growth of various epidermal and epithelial tissues in vivo and in vitro and of some fibroblasts in cell culture.   0 = EGF Absence 1 = EGF Presence"
- ECM: levels 0-1; fixed. "Extracellular matrix is the set of component  that support physically and biochemically the surrounding cells. Examples are glycoproteins  0 = Ligand Absence 1 = Ligand Presence"
- TGFB: levels 0-1; fixed. "Transforming growth factor beta-1 http://www.uniprot.org/uniprot/P01137  Multifunctional protein that controls proliferation, differentiation and other functions in many cell types.  0 = Absence of TGFB 1 = Presence of TGFB"
- IL6: levels 0-1; fixed. "Interleukin-6 http://www.uniprot.org/uniprot/P05231  cytokine involved in pro-inflammatory signaling and able to induce nerve differentiation. It has furthermore been linked to EMT in human cervical carcinoma (Miao et al 2014)   0 = IL6 Absence 1 = IL6 Presence"
- DELTA: levels 0-1; fixed. "Delta-like protein 1 http://www.uniprot.org/uniprot/O00548  Transmembrane ligand protein of NOTCH receptors that binds its extracellular domain.  0 = Delta Absence 1 = Delta Presence "
- RPTPL: levels 0-1; fixed. "Receptor-type tyrosine-protein phosphatase kappa http://www.uniprot.org/uniprot/Q15262  PTPRK is part of the Type IIb PTPR - it interacts homophilically to form dimers   0 = RPTPL Absence 1 = RPTPL Presence"
- FAT4L: levels 0-1; fixed. "FAT4-Cadherin ligand  0 = FAT4L Absence 1 = FAT4L Presence"
- ROS_Hypoxia: levels 0-1; fixed. "Reactive oxygen species present in the extracellular micro-environment.   0 = ROS Absence 1 = ROS Presence"
- WNT: levels 0-1; fixed. "Ligand for members of the frizzled family of seven transmembrane receptors  ex. Wnt-3a  http://www.uniprot.org/uniprot/P56704  0 = WNT Absence 1 = WNT Presence"
- Epidermal growth factor receptor: symbol EGFR; levels 0-1. "Epidermal growth factor receptor http://www.uniprot.org/uniprot/P00533  Receptor tyrosine kinase binding ligands of the EGF family   0 = inactive 1 = active, ligand binding dimer formation and autophosphorylation"
- Hepatocyte growth factor receptor: symbol cMET; levels 0-1. "Hepatocyte growth factor receptor http://www.uniprot.org/uniprot/P08581  Receptor tyrosine kinase that transduces signals from the extracellular matrix into the cytoplasm by binding to hepatocyte growth factor/HGF ligand   0 = inactive 1 = active, ligand binding dimer formation and autophosphorylation"
- ITGab: levels 0-1. "Integrins are transmembrane receptors composed of 2 subunit (alpha and beta) capable of interact and adhere to the ECM. the combination of the different alpha and beta subunits specify the type of ligand (e.g. fibronectin, vitronectin, collagen and laminin.).  0 = normal integrin binding to the ECM 1 = high affinity binding to the ECM, increased avidity for ligand (RAP1 =1)"
- FAK_SRC: levels 0-2. "Focal adhesion kinase 1 http://www.uniprot.org/uniprot/Q05397  Phosphorylated on tyrosine residues upon activation, e.g. upon integrin signaling. Tyr-397 is the major autophosphorylation site, but other kinases can also phosphorylate this residue. Phosphorylation at Tyr-397 promotes interaction with SRC and SRC family members, leading to phosphorylation at Tyr-576, Tyr-577 and at additional tyrosine residues.   Proto-oncogene tyrosine-protein kinase Src http://www.uniprot.org/uniprot/P12931  Normally maintained in an inactive conformation with the SH2 domain engaged with Tyr-530, the SH3 doma
- RAS: levels 0-1. "GTPase HRas http://www.uniprot.org/uniprot/P01112 GTPase KRas http://www.uniprot.org/uniprot/P01116   Involved in the activation of Ras protein signal transduction. Alternates between an inactive form bound to GDP and an active form bound to GTP.   0 = inactive, GDP-binding 1 = active, GTP-binding"
- RAF proto-oncogene serine/threonine-protein kinase: symbol RAF1; levels 0-1. "RAF proto-oncogene serine/threonine-protein kinase http://www.uniprot.org/uniprot/P04049  Serine/threonine-protein kinase that acts as a regulatory link between the membrane-associated Ras GTPases and the MAPK/ERK cascade  0 = inactive 1 = phosphorylated, kinase domain active"
- Dual specificity mitogen-activated protein kinase kinase 1: symbol MEK; levels 0-1. "Dual specificity mitogen-activated protein kinase kinase 1 http://www.uniprot.org/uniprot/Q02750  Dual specificity protein kinase which acts as an essential component of the MAP kinase signal transduction pathway. Binding of extracellular ligands such as growth factors, cytokines and hormones to their cell-surface receptors activates RAS and this initiates RAF1 activation. RAF1 then further activates the dual-specificity protein kinases MAP2K1/MEK1 and MAP2K2/MEK2   0 = inactive 1 = phosphorylated, kinase domain active"
- Mitogen-activated protein kinase 3/1: symbol ERK; levels 0-1. "Mitogen-activated protein kinase 3/1 (ERK1/ERK2) http://www.uniprot.org/uniprot/P27361 http://www.uniprot.org/uniprot/P28482  Serine/threonine kinase which acts as an essential component of the MAP kinase signal transduction pathway. MAPK1/ERK2 and MAPK3/ERK1 are the 2 MAPKs which play an important role in the MAPK/ERK cascade. Phosphorylated by MAP2K1/MEK1 and MAP2K2/MEK2 on Thr-202 and Tyr-204 in response to external stimuli   0 = inactive 1 = phosphorylated, kinase domain active"
- Phosphatidylinositol 3-kinase: symbol PI3K; levels 0-1. "Phosphatidylinositol 4,5-bisphosphate 3-kinase catalytic subunit alpha isoform http://www.uniprot.org/uniprot/P42336  Phosphoinositide-3-kinase (PI3K) that phosphorylates PtdIns (Phosphatidylinositol), PtdIns4P (Phosphatidylinositol 4-phosphate) and PtdIns(4,5)P2 (Phosphatidylinositol 4,5-bisphosphate) to generate phosphatidylinositol 3,4,5-trisphosphate (PIP3)  0 = inactive 1 = kinase active, generates PIP3"
- Integrin-linked protein kinase: symbol ILK; levels 0-1. "Integrin-linked protein kinase http://www.uniprot.org/uniprot/Q13418  Receptor-proximal protein kinase regulating integrin-mediated signal transduction.  0 = inactive 1 = kinase active"
- RAC-alpha serine/threonine-protein kinase: symbol AKT; levels 0-1. "RAC-alpha serine/threonine-protein kinase (AKT1) http://www.uniprot.org/uniprot/P31749 RAC-beta serine/threonine-protein kinase (AKT2) http://www.uniprot.org/uniprot/P31751   AKT1/2 are 2 of 3 closely related serine/threonine-protein kinases (AKT1, AKT2 and AKT3) called the AKT kinase, and which regulate many processes including metabolism, proliferation, cell survival, growth and angiogenesis.Three specific sites, one in the kinase domain (Thr-308) and the two other ones in the C-terminal regulatory region (Ser-473 and Tyr-474), need to be phosphorylated for its full activation.   0 = inacti
- Glycogen synthase kinase-3 beta: symbol GSK3B; levels 0-1. "Glycogen synthase kinase-3 beta http://www.uniprot.org/uniprot/P49841  Constitutively active protein kinase that acts as a negative regulator in the hormonal control of glucose homeostasis, Wnt signaling and regulation of transcription factors and microtubules, by phosphorylating and inactivating glycogen synthase (GYS1 or GYS2), EIF2B, CTNNB1/beta-catenin, APC, AXIN1, DPYSL2/CRMP2, JUN, NFATC1/NFATC, MAPT/TAU and MACF1   0 = inactive 1 = active kinase "
- Segment polarity protein dishevelled homolog 2: symbol DVL; levels 0-1. "Segment polarity protein dishevelled homolog 2 http://www.uniprot.org/uniprot/O14641  Plays a role in the signal transduction pathways mediated by multiple Wnt genes. Participates both in canonical and non-canonical Wnt signaling by binding to the cytoplasmic C-terminus of frizzled family members and transducing the Wnt signal to down-stream effectors.  0 = inactive 1 = active, phosphorylated"
- Casein kinase I isoform epsilon: symbol CK1; levels 0-1. "Casein kinase I isoform epsilon http://www.uniprot.org/uniprot/P49674  Casein kinases are operationally defined by their preferential utilization of acidic proteins such as caseins as substrates. Can phosphorylate a large number of proteins. Participates in Wnt signaling. Phosphorylates DVL1 and DVL2.  0 = inactive 1 = kinase active, removal of inhibitory phoshatase"
- Protocadherin Fat 4: symbol FAT4; levels 0-1. Protocadherin Fat 4 http://www.uniprot.org/uniprot/Q6V0I7  FAT4 plays a role in the maintenance of planar cell polarity as well as in inhibition of YAP1-mediated neuroprogenitor cell proliferation and differentiation.
- Serine/threonine-protein kinase LATS1/2: symbol LATS; levels 0-1. "Serine/threonine-protein kinase LATS1 http://www.uniprot.org/uniprot/O95835 Serine/threonine-protein kinase LATS2 http://www.uniprot.org/uniprot/Q9NRM7  Negative regulator of YAP1 in the Hippo signaling pathway. Phosphorylation of YAP1 by LATS1/2 inhibits its translocation into the nucleus to regulate cellular genes important for cell proliferation, cell death, and cell migration  0 = inactive 1 = phosphorylated active"
- Neurogenic locus notch homolog protein 1: symbol NOTCH; levels 0-1. "Neurogenic locus notch homolog protein 1 http://www.uniprot.org/uniprot/P46531  Functions as a receptor for membrane-bound ligands Jagged1, Jagged2 and Delta1 to regulate cell-fate determination. Upon ligand activation through the released notch intracellular domain (NICD) it forms a transcriptional activator complex.  0 = inactive 1 = active, delta ligand binding"
- YAP_TAZ: levels 0-1. "Transcriptional coactivator YAP1 http://www.uniprot.org/uniprot/P46937 WW domain-containing transcription regulator protein 1 http://www.uniprot.org/uniprot/Q9GZV5  Transcriptional regulator which can act both as a coactivator and a corepressor and is the critical downstream regulatory target in the Hippo signaling pathway. Phosphorylation of YAP1 by LATS1/2 inhibits its translocation into the nucleus to regulate cellular genes important for cell proliferation, cell death, and cell migration.   0 = localized @ cytoplasm 1 = localized  @  nucleus      "
- RPTP: levels 0-1. "Receptor-type tyrosine-protein phosphatase kappa http://www.uniprot.org/uniprot/Q15262  PTPRK is part of the Type IIb PTPR - it interacts homophilically to form dimers  0 = inactive, not expressed 1 = active, homologous RPTP binding dimer formation"
- Ras-related protein Rap-1A/B: symbol RAP1; levels 0-1. "Ras-related protein Rap-1A http://www.uniprot.org/uniprot/P62834 Ras-related protein Rap-1B http://www.uniprot.org/uniprot/P61224  Rap1 is predominantly involved in cell adhesion and cell junction formation.  0 = inactive 1 = activate,  guanine nucleotide-exchange factors (as C3G) "
- TGFBR: levels 0-1. "TGF-beta receptor type-1/2 http://www.uniprot.org/uniprot/P36897 http://www.uniprot.org/uniprot/P37173  Transmembrane serine/threonine kinase forming with the TGF-beta type II serine/threonine kinase receptor, TGFBR2, the non-promiscuous receptor for the TGF-beta cytokines TGFB1, TGFB2 and TGFB3   0 = inactive 1 = active, ligand binding, dimer formation and autophosphorylation"
- Tyrosine-protein kinase JAK1/2: symbol JAK; levels 0-1. "Tyrosine-protein kinase JAK1 http://www.uniprot.org/uniprot/P23458 Tyrosine-protein kinase JAK2 http://www.uniprot.org/uniprot/O60674  Tyrosine kinase of the non-receptor type, involved in the IFN-alpha/beta/gamma signal pathway OR Kinase partner for the interleukin (IL)-2 receptor. ollowing ligand-binding to cell surface receptors, phosphorylates specific tyrosine residues on the cytoplasmic tails of the receptor, creating docking sites for STATs proteins thus phosphgorylating them.  0 = inactive 1 = kinase active, phosphorylated on Tyr residues"
- CTNN1: symbol BCat; levels 0-1. "Catenin beta-1 http://www.uniprot.org/uniprot/P35222  Cytoplasmic when it is unstabilized (high level of phosphorylation) or bound to E-Cadherin. Translocates to the nucleus when it is stabilized (low level of phosphorylation).   0 = not @ nucleus 1 = nuclear localization"
- Nuclear_factor_NFkappaB: symbol NFkB; levels 0-1. "Nuclear factor NF-kappa-B p105 subunit http://www.uniprot.org/uniprot/P19838 Nuclear factor NF-kappa-B p100 subunit http://www.uniprot.org/uniprot/Q00653 Transcription factor p65 http://www.uniprot.org/uniprot/Q04206   NF-kappa-B is a homo- or heterodimeric complex formed by the Rel-like domain-containing proteins RELA/p65, RELB, NFKB1/p105, NFKB1/p50, REL and NFKB2/p52. NF-kappa-B complexes are held in the cytoplasm in an inactive state complexed with members of the NF-kappa-B inhibitor (I-kappa-B) family. In a conventional activation pathway, I-kappa-B is phosphorylated by I-kappa-B kinases
- Mothers_against_decapentaplegic_homolog_2_4: symbol SMAD; levels 0-1. "Mothers against decapentaplegic homolog 2 http://www.uniprot.org/uniprot/Q15796 Mothers against decapentaplegic homolog 4 http://www.uniprot.org/uniprot/Q13485  Receptor-regulated SMAD (R-SMAD) that is an intracellular signal transducer and transcriptional modulator activated by TGF-beta (transforming growth factor) and activin type 1 receptor kinases. Binds the TRE element in the promoter region of many genes that are regulated by TGF-beta and, on formation of the SMAD2/SMAD4 complex, activates transcription  0 = cytoplasmic and transcriptionally inactive 1 = active complex formation SMAD2/4
- Signal transducer and activator of transcription 3: symbol STAT3; levels 0-1. "Signal transducer and activator of transcription 3 http://www.uniprot.org/uniprot/P40763  Signal transducer and transcription activator that mediates cellular responses to interleukins, KITLG/SCF, LEP and other growth factors Shuttles between the nucleus and the cytoplasm. Translocated into the nucleus upon tyrosine phosphorylation and dimerization   0 = cytoplasmic transcriptionally inactive 1 = active dimer formation and localized@nucleus"
- Mitogen_activated_protein_kinase_8_9: symbol JNK; levels 0-1. "Mitogen-activated protein kinase 8 http://www.uniprot.org/uniprot/P45983 Mitogen-activated protein kinase 9 http://www.uniprot.org/uniprot/P45984  Serine/threonine-protein kinase involved in various processes such as cell proliferation, differentiation, migration, transformation and programmed cell death. Extracellular stimuli such as proinflammatory cytokines or physical stress stimulate the stress-activated protein kinase/c-Jun N-terminal kinase (SAP/JNK) signaling pathway.  0 = inactive 1 = phosphorylated active"
- Hypoxia-inducible factor 1-alpha: symbol HIF1a; levels 0-1. "Hypoxia-inducible factor 1-alpha http://www.uniprot.org/uniprot/Q16665  Functions as a master transcriptional regulator of the adaptive response to hypoxia  0 = inactive 1 = active, induces gene expression"
- Serine/threonine-protein kinase PAK 1: symbol PAK; levels 0-1. "Serine/threonine-protein kinase PAK 1 http://www.uniprot.org/uniprot/Q13153  Protein kinase involved in intracellular signaling pathways downstream of integrins and receptor-type kinases that plays an important role in cytoskeleton dynamics, in cell adhesion, migration, proliferation, apoptosis, mitosis, and in vesicle-mediated transport processes.   0 = inactive 1 = phosphorylated active"
- Recombining binding protein suppressor of hairless: symbol CSL; levels 0-1. "Recombining binding protein suppressor of hairless http://www.uniprot.org/uniprot/Q06330   Acts as a transcriptional repressor when it is not associated with Notch proteins. When associated with some NICD product of Notch proteins (Notch intracellular domain), it acts as a transcriptional activator that activates transcription of Notch target genes.  0 = inactive 1 = active as transcription factor when bound to Notch intracellular domain"
- TCF_LEF: levels 0-1. "Transcription factor 4 http://www.uniprot.org/uniprot/P15884 Lymphoid enhancer-binding factor 1 http://www.uniprot.org/uniprot/Q9UJU2  Participates in the Wnt signaling pathway. Activates transcription of target genes in the presence of CTNNB1."
- Zinc finger protein SNAI1: symbol SNAIL; levels 0-1. "Zinc finger protein SNAI1 http://www.uniprot.org/uniprot/O95863  Binds to 3 E-boxes of the E-cadherin/CDH1 gene promoter repressing its expression. Phosphorylation of Snail on Ser 104 and 107 by GSK3B has been proposed to facilitate Snail nuclear exit, unmasking a nuclear export sequence placed between amino acids 132 and 143. Once in the cytosol, further phosphorylation on Ser 96 and 100 by the same protein kinase induces Snail binding to B-TrCP1 ubiquitin ligase, leading to its ubiquitination and degradation. Moreover, the C-terminus of Snail can be phosphorylated by PAK1 resulting in incre
- Zinc finger protein SNAI2: symbol SLUG; levels 0-1. "Zinc finger protein SNAI2 http://www.uniprot.org/uniprot/O43623  Transcriptional repressor that modulates both activator-dependent and basal transcription. Represses E-Cadherin/CDH1 transcription via E-box elements.   0 = not expressed 1 = expressed"
- Zinc finger E-box-binding homeobox 1/2: symbol ZEB; levels 0-1. "Zinc finger E-box-binding homeobox 1 http://www.uniprot.org/uniprot/P37275 Zinc finger E-box-binding homeobox 2 http://www.uniprot.org/uniprot/O60315  Represses E-cadherin transcription by binding to the E box (5'-CANNTG-3')  0 = not expressed 1 = expressed"
- microRNA 200a/b/c: symbol miR200; levels 0-1. "microRNA 200c https://www.ncbi.nlm.nih.gov/gene/406985 microRNA 200b https://www.ncbi.nlm.nih.gov/gene/406984 microRNA 200c https://www.ncbi.nlm.nih.gov/gene/406983   miR200 family members are higly enriched in epithelial tisues while not present in normal fibroblast or other mesenchymal originated cells.  0 = not expressed 1 = expressed"
- Cadherin_1: symbol ECad; levels 0-1. "Cadherin-1 http://www.uniprot.org/uniprot/P12830  Cadherins are calcium-dependent cell adhesion proteins. They preferentially interact with themselves in a homophilic manner in connecting cells; cadherins may thus contribute to the sorting of heterogeneous cell types. Anchored to actin microfilaments through association with alpha-, beta- and gamma-catenin   0  = not expressed 1 = expressed and present in the cytoplasm"
- Cadherin_1: symbol ECad_ADJ; levels 0-2. "Cadherin-1 http://www.uniprot.org/uniprot/P12830  Cadherins are calcium-dependent cell adhesion proteins. They preferentially interact with themselves in a homophilic manner in connecting cells; cadherins may thus contribute to the sorting of heterogeneous cell types. Anchored to actin microfilaments through association with alpha-, beta- and gamma-catenin   0 = not @ membrane 1 = localize @ membrane together with BCat, but rapidly internalized 2 = localized @ membrane and stabilized by p120"
- CTNN1: symbol BCat_ADJ; levels 0-1. "Catenin beta-1 http://www.uniprot.org/uniprot/P35222  Cytoplasmic when it is unstabilized (high level of phosphorylation) or bound to E-Cadherin. Binding to E-Cadherin juxtmembrane domain connect  the cadherin to the actin cytoskeleton.   0 = not @ membrane 1 = localize @ membrane"
- Catenin delta-1: symbol p120Ctn_ADJ; levels 0-1. "Catenin delta-1 http://www.uniprot.org/uniprot/O60716  Associates with and regulates the cell adhesion properties of both C-, E- and N-cadherins, being critical for their surface stability   0 = not @ membrane 1 = localize @ membrane"
- CellCell_AJ: levels 0-2. "Epithelial phenotype output. Adherens Junction Cell-Cell contact.  0 = lack of adherens junction formation 1 = adherens junction formation, by the formation of the complex E-cadherin-β-catenin-p120 at the membrane "
- CellECM_FA: levels 0-2. "Mesenchymal phenotype output. Focal Adhesion formation between Cell and ECM  0 = lack of migratory capacity 1 = ability to migrate over the ECM by formation of Focal Adhesion complexes"

Logical rules
- Epidermal growth factor receptor: level 1 if (EGF or (FAK_SRC:2 and ITGab) or TGFBR) and not RPTP; otherwise 0
   inputs: EGF (activates), ITGab (activates), RPTP (inhibits), FAK_SRC (activates), TGFBR (activates)
- Hepatocyte growth factor receptor: level 1 if (HGF or ITGab) and not RPTP; otherwise 0
   inputs: ITGab (activates), RPTP (inhibits), HGF (activates)
- ITGab: level 1 if ECM and RAP1; otherwise 0
   inputs: Ras-related protein Rap-1A/B (activates), ECM (activates)
- FAK_SRC: level 2 if (ROS_Hypoxia and ITGab) or (ITGab and cMET and EGFR); level 1 if (ROS_Hypoxia and not ITGab) or ((EGFR or cMET) and not ITGab) or (ITGab and not (ROS_Hypoxia or (EGFR and cMET))); otherwise 0
   inputs: ROS_Hypoxia (activates), ITGab (activates), Hepatocyte growth factor receptor (activates), Epidermal growth factor receptor (activates)
- RAS: level 1 if EGFR or FAK_SRC or JAK or cMET or TGFBR; otherwise 0
   inputs: Tyrosine-protein kinase JAK1/2 (activates), Hepatocyte growth factor receptor (activates), FAK_SRC (activates), Epidermal growth factor receptor (activates), TGFBR (activates)
- RAF proto-oncogene serine/threonine-protein kinase: level 1 if RAS; otherwise 0
   inputs: RAS (activates)
- Dual specificity mitogen-activated protein kinase kinase 1: level 1 if RAF1; otherwise 0
   inputs: RAF proto-oncogene serine/threonine-protein kinase (activates)
- Mitogen-activated protein kinase 3/1: level 1 if MEK; otherwise 0
   inputs: Dual specificity mitogen-activated protein kinase kinase 1 (activates)
- Phosphatidylinositol 3-kinase: level 1 if RAS or FAK_SRC; otherwise 0
   inputs: RAS (activates), FAK_SRC (activates)
- Integrin-linked protein kinase: level 1 if ITGab and PI3K; otherwise 0
   inputs: ITGab (activates), Phosphatidylinositol 3-kinase (activates)
- RAC-alpha serine/threonine-protein kinase: level 1 if PI3K and ILK; otherwise 0
   inputs: Integrin-linked protein kinase (activates), Phosphatidylinositol 3-kinase (activates)
- Glycogen synthase kinase-3 beta: level 1 if not AKT and not ERK and not DVL; otherwise 0
   inputs: Segment polarity protein dishevelled homolog 2 (inhibits), Mitogen-activated protein kinase 3/1 (inhibits), RAC-alpha serine/threonine-protein kinase (inhibits)
- Segment polarity protein dishevelled homolog 2: level 1 if CK1 and YAP_TAZ; otherwise 0
   inputs: Casein kinase I isoform epsilon (activates), YAP_TAZ (activates)
- Casein kinase I isoform epsilon: level 1 if WNT; otherwise 0
   inputs: WNT (activates)
- Protocadherin Fat 4: level 1 if FAT4L and not ERK; otherwise 0
   inputs: FAT4L (activates), Mitogen-activated protein kinase 3/1 (inhibits)
- Serine/threonine-protein kinase LATS1/2: level 1 if (FAT4 or (ECad_ADJ and BCat_ADJ)) and not PI3K; otherwise 0
   inputs: Cadherin_1 (ECad_ADJ) (activates), CTNN1 (BCat_ADJ) (activates), Phosphatidylinositol 3-kinase (inhibits), Protocadherin Fat 4 (activates)
- Neurogenic locus notch homolog protein 1: level 1 if DELTA; otherwise 0
   inputs: DELTA (activates)
- YAP_TAZ: level 1 if not LATS; otherwise 0
   inputs: Serine/threonine-protein kinase LATS1/2 (inhibits)
- RPTP: level 1 if RPTPL and not FAK_SRC:2 and not ROS_Hypoxia; otherwise 0
   inputs: ROS_Hypoxia (inhibits), RPTPL (activates), FAK_SRC (inhibits)
- Ras-related protein Rap-1A/B: level 1 if FAK_SRC or (ECad_ADJ:1 and not p120Ctn_ADJ); otherwise 0
   inputs: Cadherin_1 (ECad_ADJ) (activates), FAK_SRC (activates), Catenin delta-1 (inhibits)
- TGFBR: level 1 if TGFB; otherwise 0
   inputs: TGFB (activates)
- Tyrosine-protein kinase JAK1/2: level 1 if IL6 or EGFR; otherwise 0
   inputs: Epidermal growth factor receptor (activates), IL6 (activates)
- CTNN1 (BCat): level 1 if not GSK3B or not BCat_ADJ or cMET; otherwise 0
   inputs: CTNN1 (BCat_ADJ) (inhibits), Hepatocyte growth factor receptor (activates), Glycogen synthase kinase-3 beta (inhibits)
- Nuclear_factor_NFkappaB: level 1 if AKT or CSL or ROS_Hypoxia or TGFBR; otherwise 0
   inputs: Recombining binding protein suppressor of hairless (activates), ROS_Hypoxia (activates), RAC-alpha serine/threonine-protein kinase (activates), TGFBR (activates)
- Mothers_against_decapentaplegic_homolog_2_4: level 1 if TGFBR and YAP_TAZ; otherwise 0
   inputs: YAP_TAZ (activates), TGFBR (activates)
- Signal transducer and activator of transcription 3: level 1 if JAK or FAK_SRC; otherwise 0
   inputs: Tyrosine-protein kinase JAK1/2 (activates), FAK_SRC (activates)
- Mitogen_activated_protein_kinase_8_9: level 1 if (TGFBR or ROS_Hypoxia or FAK_SRC) and not RPTP; otherwise 0
   inputs: ROS_Hypoxia (activates), RPTP (inhibits), FAK_SRC (activates), TGFBR (activates)
- Hypoxia-inducible factor 1-alpha: level 1 if NFkB and STAT3; otherwise 0
   inputs: Signal transducer and activator of transcription 3 (activates), Nuclear_factor_NFkappaB (activates)
- Serine/threonine-protein kinase PAK 1: level 1 if FAK_SRC or PI3K; otherwise 0
   inputs: Phosphatidylinositol 3-kinase (activates), FAK_SRC (activates)
- Recombining binding protein suppressor of hairless: level 1 if NOTCH and not DVL; otherwise 0
   inputs: Segment polarity protein dishevelled homolog 2 (inhibits), Neurogenic locus notch homolog protein 1 (activates)
- TCF_LEF: level 1 if BCat; otherwise 0
   inputs: CTNN1 (BCat) (activates)
- Zinc finger protein SNAI1: level 1 if (SMAD or ERK or CSL or JNK or NFkB) and (not GSK3B or HIF1a) and (not GSK3B or PAK or STAT3) and (not TCF_LEF or SMAD or (ERK and CSL and JNK) or (ERK and CSL and NFkB) or (ERK and JNK and NFkB) or (CSL and JNK and NFkB)); otherwise 0
   inputs: Recombining binding protein suppressor of hairless (activates), Signal transducer and activator of transcription 3 (activates), Serine/threonine-protein kinase PAK 1 (activates), Mitogen_activated_protein_kinase_8_9 (activates), Nuclear_factor_NFkappaB (activates), Mothers_against_decapentaplegic_homolog_2_4 (activates), TCF_LEF (inhibits), Mitogen-activated protein kinase 3/1 (activates), Hypoxia-inducible factor 1-alpha (activates), Glycogen synthase kinase-3 beta (inhibits)
- Zinc finger protein SNAI2: level 1 if (TCF_LEF or ERK or CSL or HIF1a) and not miR200 and not GSK3B; otherwise 0
   inputs: Recombining binding protein suppressor of hairless (activates), microRNA 200a/b/c (inhibits), TCF_LEF (activates), Mitogen-activated protein kinase 3/1 (activates), Hypoxia-inducible factor 1-alpha (activates), Glycogen synthase kinase-3 beta (inhibits)
- Zinc finger E-box-binding homeobox 1/2: level 1 if not miR200 and (SNAIL or SLUG); otherwise 0
   inputs: microRNA 200a/b/c (inhibits), Zinc finger protein SNAI2 (activates), Zinc finger protein SNAI1 (activates)
- microRNA 200a/b/c: level 1 if not ZEB and not SNAIL; otherwise 0
   inputs: Zinc finger E-box-binding homeobox 1/2 (inhibits), Zinc finger protein SNAI1 (inhibits)
- Cadherin_1 (ECad): level 1 if (not SNAIL or miR200) and not SLUG and not ZEB; otherwise 0
   inputs: microRNA 200a/b/c (activates), Zinc finger protein SNAI2 (inhibits), Zinc finger E-box-binding homeobox 1/2 (inhibits), Zinc finger protein SNAI1 (inhibits)
- Cadherin_1 (ECad_ADJ): level 2 if ECad and (RPTP or not FAK_SRC) and BCat_ADJ and p120Ctn_ADJ; level 1 if ECad and BCat_ADJ and not p120Ctn_ADJ and (RPTP or not FAK_SRC); otherwise 0
   inputs: CTNN1 (BCat_ADJ) (activates), Cadherin_1 (ECad) (activates), RPTP (activates), FAK_SRC (inhibits), Catenin delta-1 (activates)
- CTNN1 (BCat_ADJ): level 1 if ECad and not JNK and (RPTP or not FAK_SRC); otherwise 0
   inputs: Mitogen_activated_protein_kinase_8_9 (inhibits), Cadherin_1 (ECad) (activates), RPTP (activates), FAK_SRC (inhibits)
- Catenin delta-1: level 1 if ECad_ADJ and not CK1 and (RAP1 or p120Ctn_ADJ); otherwise 0
   inputs: Casein kinase I isoform epsilon (inhibits), Ras-related protein Rap-1A/B (activates), Cadherin_1 (ECad_ADJ) (activates), Catenin delta-1 (activates)
- CellCell_AJ: level 2 if ECad_ADJ and ECad; level 1 if ECad; otherwise 0
   inputs: Cadherin_1 (ECad_ADJ) (activates), Cadherin_1 (ECad) (activates)
- CellECM_FA: level 2 if FAK_SRC and PAK; level 1 if (FAK_SRC and not PAK) or (PAK and not FAK_SRC); otherwise 0
   inputs: Serine/threonine-protein kinase PAK 1 (activates), FAK_SRC (activates)

This is GS_New_Model_v25 (GINsim logical model, repository mouneem/ginsim-scripts).



v25
Changed the output FA, in such a way that is value is dependent only on FAK_SRC and PAK, reducing ITG and ECM dependence
v24
miR200 can interfere with  SNAIL and it's repressing activity on Ecad. There are several evidences indicating that miR200 increase ECad transcription. Added miR200-->ECad
v23
chaning FAK_SRC rule for level 2 activation
v22
Adding EGFR-->FAK_SRC, and changing the rules of FAK_SRC node (one activator to have level 1 and at least 2 to have level 2).
v21
v20
binary definition of CellCell_AJ, and multivalue definition of ECad_ADJ. Renaming of all the MEM nodes as ADJ. Reannotation with the new 
Updated rule of snail to avoid TGFB/SMAD overrule in EMT
v19
removed p120--|TCF_LEF, this INDUCTION (becuase of the node definition) can actually be discarded since the protein reponsible for it Kaiso, may not be sufficient enough to titrate TCF4 when just B-Cat is present, so we don't need a strong AND in the rule of TFC_LEF
v18
added SNAIL--|miR200, crucial to solve the lock between miR200 and ZEB
v17
added a ROS-->FAK_SRC activation, this goes along with the fact that there is a second spike in SRC activation 45' after the adhesion in concomitance with a ROS peak. And that SRC has Cysteine residues prone to be oxidated and connected with activation.
added FAK_SRC-->JNK, it is reported that FAK_SRC is fundamental for JNK activation by H2O2
v16
add the 3rd phenotypic node to sub-classify SS
removed the requirement of BCat_MEM on ECad_MEM, it is true that is needed for shuttling but we don't have a free pool of BCat to use in this, just the two localizations Cyt/MEM
v15
NFkB-->SLUG (Storci et al 2010). Need a better evidence.
v14b
Model Annotation
v14
- Due to the fact that B-Cat can still be targeted for degradation maybe it make more sense to change the rule for its   nuclear activity to:
B-Cat:=!GSK3B | (!B-Cat-mem & c-MET)
- change names to account for SMBL standard (no - symbol)
- remove CellCellAd--|RAP1 for p120--|RAP1 to  have CellCellAd as output node
v13
Changing the activation of RAP1, by C3G through e-cad internalization from

E-Cad-mem-->RAP1 to E-Cad-->RAP1

this means that  the lack of E-Cad at the membrane, while there is still production of it, implies  higher internalization and thus activation of RAP1
As before the enstablishment of strong cadherin based interaction blocks this activation.

v12
Added B-Cad-mem-->E-Cad-mem to account for the fact that B-Cat may work as a shuttle for proper localization of E.Cad at the membrane